MNXR169281: reaction in the MetaNetX namespace

Reaction: reduced [NADPH--hemoprotein reductase] (MNXM1090405) + O2 (MNXM735438) + prostaglandin H1 (MNXM740264) = oxidized [NADPH--hemoprotein reductase] (MNXM1090406) + 19-hydroxyprostaglandin H1 (MNXM730625) + H2O (WATER)
Not balanced or not checked.

The same reaction in each source database:
- Rhea 48796: prostaglandin H1 + reduced [NADPH--hemoprotein reductase] + O2 = 19-hydroxyprostaglandin H1 + oxidized [NADPH--hemoprotein reductase] + H2O + H(+)
